Organism: Rattus norvegicus
Source: miRTarBase
Content: experimentally tested microRNA to target interactions; genes are those of the organism named

Repressed targets with strong evidence (2):
- Cyp7a1 (cytochrome P450 family 7 subfamily A member 1): Luciferase reporter assay, Western blotting, qRT-PCR (site GCCCUGCAGAUGAAGAAUAAUA); PMID 36348421
- Cyp2a3 (cytochrome P450, family 2, subfamily a, polypeptide 3): Luciferase reporter assay (site UCUACUAUGCUGUCAAUAGGAAUAAUA); PMID 18780894

microRNA: rno-miR-126a-5p
